Candidate Homo sapiens genes, from OCR of the figure and alias matching: FABP4, CD36, FAS, PPARG

Caption: In tumor cells, FABP4 drives the EMT process through different signaling pathways. FABP4 induces the expression of CD36, which indirectly activates the non-canonical TGF-β pathway (without affecting the canonical TGF-β/Smad pathway) by mediating lipid signaling. This leads to the upregulation of EMT-related transcription factors such as Snail and Twist, promotes the expression of mesenchymal markers (including N-cadherin, Vimentin, and α-SMA), and is concomitant with the downregulation of the epithelial marker E-cadherin, thereby collectively promoting EMT. Furthermore, FABP4 overexpression activates the AKT signaling pathway, resulting in increased levels of phosphorylated AKT (p-AKT). This activation further upregulates invasion-related proteins such as Snail and matrix metalloproteinases MMP-2/9, while downregulating E-cadherin, which together facilitate the occurrence of EMT
Paper: FABP4 in lipid metabolism and the tumor microenvironment: mechanisms and therapeutic potential. Mengyun Wang, et al. Lipids Health Dis. 2026;25(NA). PMC12860051, F4
Pathway figure: In tumor cells, FABP4 drives the EMT process through different signaling pathways
